EC 4.2.1.12: phosphogluconate dehydratase

Class: Lyases (EC 4.-.-.-) > Carbon-oxygen lyases (EC 4.2.-.-) > Hydro-lyases (EC 4.2.1.-)
Reaction catalysed:
- 6-phospho-D-gluconate = 2-dehydro-3-deoxy-6-phospho-D-gluconate + H2O
Rhea reactions: 6-phospho-D-gluconate = 2-dehydro-3-deoxy-6-phospho-D-gluconate + H2O (RHEA:17277)
Cofactors recorded on its proteins: [4Fe-4S] cluster (7)
Pathways recorded on its proteins:
- Carbohydrate metabolism; Entner-Doudoroff pathway (7)

Swiss-Prot proteins (7 in 7 organisms):
- Escherichia coli (strain K12): edd (P0ADF6)
- Escherichia coli O157:H7: edd (P0ADF7)
- Helicobacter pylori (strain ATCC 700392 / 26695) (Campylobacter pylori): edd (P56111)
- Helicobacter pylori (strain J99 / ATCC 700824) (Campylobacter pylori J99): edd (Q9ZKB3)
- Pseudomonas aeruginosa (strain ATCC 15692 / DSM 22644 / CIP 104116 / JCM 14847 / LMG 12228 / 1C / PRS 101 / PAO1): edd (P31961)
- Rhizobium meliloti (strain 1021) (Ensifer meliloti) (Sinorhizobium meliloti): edd (Q9Z3S0)
- Zymomonas mobilis subsp. mobilis (strain ATCC 31821 / ZM4 / CP4): edd (P21909)
